Organism: Pseudomonas aeruginosa PAO1
Location: Cytoplasmic Membrane
General function: benzoate transport
Specific function: benzoate transporter activity

Protein: probable transporter (PA1651)